EC 2.7.1.35: pyridoxal kinase (BRENDA) (part 3 of 5)
Reaction: ATP + pyridoxal = ADP + pyridoxal 5'-phosphate

KM (continued):
- 0.102 mM for ATP (wild type enzyme, at pH 7.4 and 37°C); Pseudomonas aeruginosa [Kim 2016]
- 0.111 mM for pyridoxal (wild-type, pH not specified in the publication, temperature not specified in the publication); Staphylococcus aureus [Nodwell 2014]
- 0.12 mM for ATP (with pyridoxamine, pH 8.5, 37°C); Salmonella enterica subsp. enterica serovar Typhimurium [Deka 2019]
- 0.12 mM for pyridoxine (37°C); Rattus norvegicus [Takeuchi 1985]
- 0.126 mM for pyridoxamine (in 70 mM potassium phosphate buffer, pH 6.2); Homo sapiens [Kaestner 2007]
- 0.126 mM for pyridoxamine (pH 6.2, 37°C); Homo sapiens [Kaestner 2007]
- 0.127 mM for ATP (pH 7, 37°C, recombinant enzyme); Trypanosoma brucei [Scott 1997]
- 0.141 mM for pyridoxal (pH 7.3, 37°C recombinant mutant H246Q); Homo sapiens [Mascolo 2019]
- 0.17 mM for ATP (ATP in form of MgATP); Homo sapiens [Gandhi 2009]
- 0.17 mM for ATP (D235A mutant protein); Homo sapiens [Gandhi 2009]
- 0.17 mM for pyridoxal (D235A mutant protein); Homo sapiens [Gandhi 2009]
- 0.177 mM for pyridoxal (pH 7.3, 37°C recombinant mutant A243G); Homo sapiens [Mascolo 2019]
- 0.18 mM for ATP (ATP in form of MgATP); Homo sapiens [Gandhi 2009]
- 0.18 mM for ATP (D235N mutant protein); Homo sapiens [Gandhi 2009]
- 0.1818 mM for pyridoxamine (recombinant enzyme, pH 7.5, 37°C); Leishmania donovani [Are 2020]
- 0.189 mM for pyridoxal (pH 7.3, 37°C recombinant wild-type enzyme); Homo sapiens [Mascolo 2019]
- 0.19 mM for ATP (ATP in form of MgATP); Homo sapiens [Gandhi 2009]
- 0.19 mM for ATP (wild-type protein); Homo sapiens [Gandhi 2009]
- 0.19 mM for pyridoxal (37°C); Rattus norvegicus [Takeuchi 1985]
- 0.19 mM for pyridoxal (kinase 1 with ZnATP2- as substrate, pH 7.3, 37°C); Escherichia coli [di Salvo 2004]
- 0.194 mM for ATP (ATP in form of MnATP2-); Ovis aries [Karawya 1982]
- 0.194 mM for ATP (pH 5.8, 37°C); Ovis aries [Karawya 1982]
- 0.2 mM for ATP (recombinant wild-type enzyme, pH 7.2, 37°C); Leishmania donovani [Kumar 2018]
- 0.212 mM for pyridoxine (pH 6.5, 30°C); Plasmodium falciparum [Wrenger 2005]
- 0.24 mM for pyridoxal (recombinant wild-type enzyme, pH 7.2, 37°C); Leishmania donovani [Kumar 2018]
- 0.26 mM for pyridoxal (mutant C214D, pH not specified in the publication, temperature not specified in the publication); Staphylococcus aureus [Nodwell 2014]
- 0.35 mM for pyridoxal (with ZnATP2- as substrate, pH 7.3, 37°C); Homo sapiens [di Salvo 2004]
- 0.377 mM for ATP (pH 7.3, 37°C recombinant mutant D87H); Homo sapiens [Mascolo 2019]
- 0.407 mM for ATP (pH 7.3, 37°C recombinant wild-type enzyme); Homo sapiens [Mascolo 2019]
- 0.42 mM for ATP (ATP in form of MgATP); Homo sapiens [di Salvo 2004]
- 0.42 mM for ATP (with pyridoxal as substrate, pH 7.3, 37°C); Homo sapiens [di Salvo 2004]
- 0.4347 mM for pyridoxine (recombinant enzyme, pH 7.5, 37°C); Leishmania donovani [Are 2020]
- 0.49 mM for pyridoxal (at pH 6.5 and 37°C); Homo sapiens [Navarro 2013]
- 0.5 mM for ATP (in the presence of Na+, and in complex with Mg2+); Homo sapiens [Musayev 2007]
- 0.5 mM for ATP (presence of 40 mM Na+, pH 7.3, 37°C); Homo sapiens [Musayev 2007]
- 0.6 mM for ATP (ATP in form of MgATP2-); Escherichia coli [di Salvo 2004]
- 0.6 mM for ATP (kinase 1 with pyridoxal as substrate, pH 7.3, 37°C); Escherichia coli [di Salvo 2004]
- 0.901 mM for ATP (pH 7.3, 37°C recombinant mutant H246Q); Homo sapiens [Mascolo 2019]
- 1.024 mM for ATP (pH 7.3, 37°C recombinant mutant A243G); Homo sapiens [Mascolo 2019]
- 1.51 mM for pyridoxine (mutant C110A, pH not specified in the publication, temperature not specified in the publication); Staphylococcus aureus [Nodwell 2014]
- 1.85 mM for 4-Amino-5-hydroxymethyl-2-methylpyrimidine (mutant C110A, pH not specified in the publication, temperature not specified in the publication); Staphylococcus aureus [Nodwell 2014]
- 1.99 mM for 4-Amino-5-hydroxymethyl-2-methylpyrimidine (wild-type, pH not specified in the publication, temperature not specified in the publication); Staphylococcus aureus [Nodwell 2014]
- 2.03 mM for 4-Amino-5-hydroxymethyl-2-methylpyrimidine (pH 8, 37°C); Bacillus subtilis [Park 2004]
- 2.07 mM for pyridoxine (wild-type, pH not specified in the publication, temperature not specified in the publication); Staphylococcus aureus [Nodwell 2014]
- 2.09 mM for pyridoxal (pH 7.3, 37°C recombinant mutant D87H); Homo sapiens [Mascolo 2019]
- 3.096 mM for ATP (pH 7.3, 37°C recombinant mutant V128I); Homo sapiens [Mascolo 2019]
- 3.839 mM for pyridoxal (pH 7.3, 37°C recombinant mutant V128I); Homo sapiens [Mascolo 2019]

kcat:
- 0.015 s-1 for pyridoxal (in the presence of K+, at pH 7.0 and 30°C); Trypanosoma cruzi [Kimura 2014]
- 0.015 s-1 for pyridoxine (mutant C110A, pH not specified in the publication, temperature not specified in the publication); Staphylococcus aureus [Nodwell 2014]
- 0.016 s-1 for pyridoxine (wild-type, pH not specified in the publication, temperature not specified in the publication); Staphylococcus aureus [Nodwell 2014]
- 0.03 s-1 for pyridoxal (D235A mutant protein); Homo sapiens [Gandhi 2009]
- 0.03 s-1 for pyridoxamine (pH 6.5, 30°C); Plasmodium falciparum [Wrenger 2005]
- 0.032 s-1 for pyridoxal (pH 8, 37°C); Bacillus subtilis [Park 2004]
- 0.044 s-1 for 4-Amino-5-hydroxymethyl-2-methylpyrimidine (mutant C110A, pH not specified in the publication, temperature not specified in the publication); Staphylococcus aureus [Nodwell 2014]
- 0.045 s-1 for 4-Amino-5-hydroxymethyl-2-methylpyrimidine (wild-type, pH not specified in the publication, temperature not specified in the publication); Staphylococcus aureus [Nodwell 2014]
- 0.05 s-1 for pyridoxal (pH 6.5, 30°C); Plasmodium falciparum [Wrenger 2005]
- 0.073 s-1 for pyridoxal (in the presence of K+, at pH 7.0 and 30°C); Plasmodium vivax [Kimura 2014]
- 0.097 s-1 for ATP (with pyridoxamine, pH 8.5, 37°C); Salmonella enterica subsp. enterica serovar Typhimurium [Deka 2019]
- 0.097 s-1 for pyridoxamine (pH 8.5, 37°C); Salmonella enterica subsp. enterica serovar Typhimurium [Deka 2019]
- 0.1 s-1 for pyridoxine (with ZnATP2- as substrate, pH 7.3, 37°C); Homo sapiens [di Salvo 2004]
- 0.107 s-1 for ATP (with pyridoxal, pH 6.6, 37°C); Salmonella enterica subsp. enterica serovar Typhimurium [Deka 2019]
- 0.107 s-1 for pyridoxal (pH 6.6, 37°C); Salmonella enterica subsp. enterica serovar Typhimurium [Deka 2019]
- 0.11 s-1 for pyridoxine (pH 6.5, 30°C); Plasmodium falciparum [Wrenger 2005]
- 0.12 s-1 for pyridoxal (in the presence of K+, at pH 7.0 and 30°C); Homo sapiens [Kimura 2014]
- 0.165 s-1 for pyridoxal (wild-type, pH not specified in the publication, temperature not specified in the publication); Staphylococcus aureus [Nodwell 2014]
- 0.23 s-1 for pyridoxal (D235N mutant protein); Homo sapiens [Gandhi 2009]
- 0.23 s-1 for pyridoxal (in the presence of Na+, at pH 7.0 and 30°C); Homo sapiens [Kimura 2014]
- 0.3 s-1 for pyridoxamine (with MgATP2- as substrate, pH 7.3, 37°C); Homo sapiens [di Salvo 2004]
- 0.3 s-1 for pyridoxine (kinase 1 with MgATP2- as substrate, pH 7.3, 37°C); Escherichia coli [di Salvo 2004]
- 0.3 s-1 for pyridoxine (with MgATP2- as substrate, pH 7.3, 37°C); Homo sapiens [di Salvo 2004]
- 0.328 s-1 for pyridoxal (mutant C214D, pH not specified in the publication, temperature not specified in the publication); Staphylococcus aureus [Nodwell 2014]
- 0.36 s-1 for 4-Amino-5-hydroxymethyl-2-methylpyrimidine (pH 8, 37°C); Bacillus subtilis [Park 2004]
- 0.4 s-1 for pyridoxal (pH 7, 37°C, recombinant enzyme); Trypanosoma brucei [Scott 1997]
- 0.4 s-1 for pyridoxamine (kinase 1 with ZnATP2- as substrate, pH 7.3, 37°C); Escherichia coli [di Salvo 2004]
- 0.46 s-1 for 4'-O-methylpyridoxine (pH 6.2, 37°C); Homo sapiens [Kaestner 2007]
- 0.46 s-1 for ginkgotoxin (in 70 mM potassium phosphate buffer, pH 6.2); Homo sapiens [Kaestner 2007]
- 0.47 s-1 for ATP (pH 7.3, 37°C recombinant mutant A243G); Homo sapiens [Mascolo 2019]
- 0.47 s-1 for pyridoxal (pH 7.3, 37°C recombinant mutant A243G); Homo sapiens [Mascolo 2019]
- 0.48 s-1 for pyridoxal (wild-type protein); Homo sapiens [Gandhi 2009]
- 0.5 s-1 for pyridoxal (with ZnATP2- as substrate, pH 7.3, 37°C); Homo sapiens [di Salvo 2004]
- 0.58 s-1 for ATP (pH 7.3, 37°C recombinant mutant H246Q); Homo sapiens [Mascolo 2019]
- 0.58 s-1 for pyridoxal (pH 7.3, 37°C recombinant mutant H246Q); Homo sapiens [Mascolo 2019]
- 0.67 s-1 for ATP (pH 7.3, 37°C recombinant mutant D87H); Homo sapiens [Mascolo 2019]
- 0.67 s-1 for pyridoxal (pH 7.3, 37°C recombinant mutant D87H); Homo sapiens [Mascolo 2019]
- 0.7 s-1 for pyridoxamine (kinase 1 with MgATP2- as substrate, pH 7.3, 37°C); Escherichia coli [di Salvo 2004]
- 0.79 s-1 for pyridoxamine (in 70 mM potassium phosphate buffer, pH 6.2); Homo sapiens [Kaestner 2007]
- 0.79 s-1 for pyridoxamine (pH 6.2, 37°C); Homo sapiens [Kaestner 2007]
- 0.8 s-1 for pyridoxal (with MgATP2- as substrate, pH 7.3, 37°C); Homo sapiens [di Salvo 2004]
- 0.97 s-1 for ATP (pH 7.3, 37°C recombinant wild-type enzyme); Homo sapiens [Mascolo 2019]
- 0.97 s-1 for pyridoxal (pH 7.3, 37°C recombinant wild-type enzyme); Homo sapiens [Mascolo 2019]
- 0.995 s-1 for pyridoxal (pH 6.2, 37°C); Homo sapiens [Kaestner 2007]
- 1.02 s-1 for ATP (recombinant wild-type enzyme, pH 7.2, 37°C); Leishmania donovani [Kumar 2018]
- 1.12 s-1 for ATP (pH 7.3, 37°C recombinant mutant V128I); Homo sapiens [Mascolo 2019]
- 1.12 s-1 for pyridoxal (pH 7.3, 37°C recombinant mutant V128I); Homo sapiens [Mascolo 2019]
- 1.23 s-1 for ATP (in 70 mM potassium phosphate (pH 5.5), 0.5 mM ZnCl2, at 37°C); Bombyx mori [Huang 2011]
- 1.233 s-1 for pyridoxine (pH 6.2, 37°C); Homo sapiens [Kaestner 2007]
- 1.3 s-1 for pyridoxal (wild type enzyme, at pH 7.4 and 37°C); Pseudomonas aeruginosa [Kim 2016]
- 1.35 s-1 for pyridoxal (in 70 mM potassium phosphate (pH 5.5), 0.5 mM ZnCl2, at 37°C); Bombyx mori [Huang 2011]
- 1.42 s-1 for pyridoxal (presence of 40 mM K+, pH 7.3, 37°C); Homo sapiens [Musayev 2007]
- 1.5 s-1 for pyridoxal (recombinant wild-type enzyme, pH 7.2, 37°C); Leishmania donovani [Kumar 2018]
- 1.535 s-1 for 4'-deoxypyridoxine (pH 6.2, 37°C); Homo sapiens [Kaestner 2007]
- 1.8 s-1 for ATP (mutant enzyme C124A, at pH 7.4 and 37°C); Pseudomonas aeruginosa [Kim 2016]
- 1.9 s-1 for ATP (in the presence of Zn2+, at pH 6.5 and 37°C); Homo sapiens [Navarro 2013]
- 106 s-1 for ginkgotoxin (recombinant enzyme, in HEPES/MgCl2 pH 7.4, 0.15 mM ZnCl2, at 37°C); Trypanosoma brucei [Jones 2012]
- 122 s-1 for pyridoxine (recombinant enzyme, in HEPES/MgCl2 pH 7.4, 0.15 mM ZnCl2, at 37°C); Trypanosoma brucei [Jones 2012]
- 127 s-1 for pyridoxamine (recombinant enzyme, in HEPES/MgCl2 pH 7.4, 0.15 mM ZnCl2, at 37°C); Trypanosoma brucei [Jones 2012]
- 131 s-1 for pyridoxal (recombinant enzyme, in HEPES/MgCl2 pH 7.4, 0.15 mM ZnCl2, at 37°C); Trypanosoma brucei [Jones 2012]
- 2 s-1 for pyridoxal (kinase 1 with ZnATP2- as substrate, pH 7.3, 37°C); Escherichia coli [di Salvo 2004]
- 2.3 s-1 for pyridoxal (kinase 1 with MgATP2- as substrate, pH 7.3, 37°C); Escherichia coli [di Salvo 2004]
- 2.94 s-1 for 4'-deoxypyridoxine (in 70 mM potassium phosphate buffer, pH 6.2); Homo sapiens [Kaestner 2007]
- 3.2 s-1 for pyridoxal (at pH 6.5 and 37°C); Homo sapiens [Navarro 2013]
- 3.3 s-1 for ATP (wild type enzyme, at pH 7.4 and 37°C); Pseudomonas aeruginosa [Kim 2016]
- 3.3 s-1 for pyridoxal (presence of 40 mM Na+, pH 7.3, 37°C); Homo sapiens [Musayev 2007]
- 4.7 s-1 for pyridoxal (mutant enzyme C124A, at pH 7.4 and 37°C); Pseudomonas aeruginosa [Kim 2016]
- 6.08 s-1 for pyridoxal (in 70 mM potassium phosphate buffer, pH 6.2); Homo sapiens [Kaestner 2007]
- 6.08 s-1 for pyridoxine (in 70 mM potassium phosphate buffer, pH 6.2); Homo sapiens [Kaestner 2007]

kcat/KM:
- 0.000214 mM-1 s-1 for pyridoxamine (recombinant enzyme, apparent value, in HEPES/MgCl2 pH 7.4, 0.15 mM ZnCl2, at 37°C); Trypanosoma brucei [Jones 2012]
- 0.000228 mM-1 s-1 for ginkgotoxin (recombinant enzyme, apparent value, in HEPES/MgCl2 pH 7.4, 0.15 mM ZnCl2, at 37°C); Trypanosoma brucei [Jones 2012]
- 0.000254 mM-1 s-1 for pyridoxine (recombinant enzyme, apparent value, in HEPES/MgCl2 pH 7.4, 0.15 mM ZnCl2, at 37°C); Trypanosoma brucei [Jones 2012]
- 0.0009 mM-1 s-1 for pyridoxal (recombinant enzyme, apparent value, in HEPES/MgCl2 pH 7.4, 0.15 mM ZnCl2, at 37°C); Trypanosoma brucei [Jones 2012]
- 0.29 mM-1 s-1 for pyridoxal (pH 7.3, 37°C recombinant mutant V128I); Homo sapiens [Mascolo 2019]
- 0.32 mM-1 s-1 for pyridoxal (pH 7.3, 37°C recombinant mutant D87H); Homo sapiens [Mascolo 2019]
- 0.36 mM-1 s-1 for ATP (pH 7.3, 37°C recombinant mutant V128I); Homo sapiens [Mascolo 2019]
- 0.46 mM-1 s-1 for ATP (pH 7.3, 37°C recombinant mutant A243G); Homo sapiens [Mascolo 2019]
- 0.64 mM-1 s-1 for ATP (pH 7.3, 37°C recombinant mutant H246Q); Homo sapiens [Mascolo 2019]
- 0.81 mM-1 s-1 for ATP (with pyridoxamine, pH 8.5, 37°C); Salmonella enterica subsp. enterica serovar Typhimurium [Deka 2019]
- 1.07 mM-1 s-1 for ATP (with pyridoxal, pH 6.6, 37°C); Salmonella enterica subsp. enterica serovar Typhimurium [Deka 2019]
- 1.62 mM-1 s-1 for pyridoxamine (pH 8.5, 37°C); Salmonella enterica subsp. enterica serovar Typhimurium [Deka 2019]
- 1.78 mM-1 s-1 for ATP (pH 7.3, 37°C recombinant mutant D87H); Homo sapiens [Mascolo 2019]
- 12.7 mM-1 s-1 for ATP (wild type enzyme, at pH 7.4 and 37°C); Pseudomonas aeruginosa [Kim 2016]
- 127 mM-1 s-1 for pyridoxal (mutant enzyme C124A, at pH 7.4 and 37°C); Pseudomonas aeruginosa [Kim 2016]
- 2.38 mM-1 s-1 for ATP (pH 7.3, 37°C recombinant wild-type enzyme); Homo sapiens [Mascolo 2019]
- 2.43 mM-1 s-1 for pyridoxal (pH 6.6, 37°C); Salmonella enterica subsp. enterica serovar Typhimurium [Deka 2019]
- 2.66 mM-1 s-1 for pyridoxal (pH 7.3, 37°C recombinant mutant A243G); Homo sapiens [Mascolo 2019]
- 21.2 mM-1 s-1 for ATP (in 70 mM potassium phosphate (pH 5.5), 0.5 mM ZnCl2, at 37°C); Bombyx mori [Huang 2011]
- 23.1 mM-1 s-1 for ATP (mutant enzyme C124A, at pH 7.4 and 37°C); Pseudomonas aeruginosa [Kim 2016]
- 30.6 mM-1 s-1 for pyridoxal (in 70 mM potassium phosphate (pH 5.5), 0.5 mM ZnCl2, at 37°C); Bombyx mori [Huang 2011]
- 4.11 mM-1 s-1 for pyridoxal (pH 7.3, 37°C recombinant mutant H246Q); Homo sapiens [Mascolo 2019]
- 5.13 mM-1 s-1 for pyridoxal (pH 7.3, 37°C recombinant wild-type enzyme); Homo sapiens [Mascolo 2019]
- 5.33 mM-1 s-1 for ATP (recombinant wild-type enzyme, pH 7.2, 37°C); Leishmania donovani [Kumar 2018]
- 6.25 mM-1 s-1 for pyridoxal (recombinant wild-type enzyme, pH 7.2, 37°C); Leishmania donovani [Kumar 2018]
- 62.3 mM-1 s-1 for pyridoxal (wild type enzyme, at pH 7.4 and 37°C); Pseudomonas aeruginosa [Kim 2016]

Specific activity:
- accurate and rapid assay method; Homo sapiens [Chern 1975b]
- 0.00135 µmol/min/mg; Lacticaseibacillus casei [McCormick 1961a]
- 0.0036 µmol/min/mg; Enterococcus faecalis [McCormick 1961a]
- 0.004 µmol/min/mg (brain enzyme); Rattus norvegicus [McCormick 1961a]
- 0.0125 µmol/min/mg; Bos taurus [McCormick 1961a]
- 0.0125 µmol/min/mg (liver enzyme); Rattus norvegicus [McCormick 1961a]
- 0.02 µmol/min/mg (substrate: methyl N-[[3-hydroxy-5-(hydroxymethyl)-2-methylpyridin-4-yl]methyl]tryptophanate); Plasmodium falciparum [Mueller 2009]
- 0.03 µmol/min/mg (substrate: pyridoxamine); Plasmodium falciparum [Mueller 2009]
- 0.03 µmol/min/mg (with pyridoxamine as substrate, pH 6.5, 30°C); Plasmodium falciparum [Wrenger 2005]
- 0.038 µmol/min/mg (substrate: methyl (1S)-1-[3-hydroxy-5-(hydroxymethyl)-2-methylpyridin-4-yl]-2,3,4,9-tetrahydro-1H-beta-carboline-3-carboxylate); Plasmodium falciparum [Mueller 2009]
- 0.05 µmol/min/mg (substrate: pyridoxal); Plasmodium falciparum [Mueller 2009]
- 0.05 µmol/min/mg (with pyridoxal as substrate, pH 6.5, 30°C); Plasmodium falciparum [Wrenger 2005]
- 0.052 µmol/min/mg (purified kinase 2 enzyme, pH 6.1, 37°C); Escherichia coli [di Salvo 2004]
- 0.064 µmol/min/mg (substrate: methyl N-[[3-hydroxy-5-(hydroxymethyl)-2-methylpyridin-4-yl]methyl]histidinate); Plasmodium falciparum [Mueller 2009]
- 0.07 µmol/min/mg (crude enzyme, in 70 mM potassium phosphate (pH 5.5), 0.5 mM ZnCl2, at 37°C); Bombyx mori [Huang 2011]
- 0.0713 µmol/min/mg; Sus scrofa [Kwok 1979]
- 0.112 µmol/min/mg (substrate: pyridoxine); Plasmodium falciparum [Mueller 2009]
- 0.112 µmol/min/mg (with pyridoxine as substrate, pH 6.5, 30°C); Plasmodium falciparum [Wrenger 2005]
- 0.1447 µmol/min/mg; Sus scrofa [Fong 2002]
- 0.52 µmol/min/mg; Trypanosoma brucei [Scott 1997]
- 1.27 µmol/min/mg (reaction with pyridoxal); Rattus norvegicus [Takeuchi 1985]
- 1.42 µmol/min/mg (reaction with pyridoxine); Rattus norvegicus [Takeuchi 1985]
- 1.8 µmol/min/mg (crude enzyme, in 70 mM potassium phosphate (pH 5.5), 0.5 mM ZnCl2, at 37°C); Bombyx mori [Huang 2011]
- 1847 µmol/min/mg (purified recombinant His-tagged wild-type enzyme, pH 7.2, 37°C); Leishmania donovani [Kumar 2018]
- 2.105 µmol/min/mg; Bos taurus [Hirakawa-Sakurai 1993]
- 2.47 µmol/min/mg; Homo sapiens [Lee 2000]
- 2.5 µmol/min/mg (purified enzyme, pH 6.1, 37°C); Homo sapiens [di Salvo 2004]
- 2.7 µmol/min/mg (purified kinase 1 enzyme, pH 6.1, 37°C); Escherichia coli [di Salvo 2004]

Function:
- a FIxxIIxL motif at the C-terminus of the disordered repeat motif (XNXH)m that is implicated in binding the WD40 domain and may provide temporal control of PfPdxK through an interaction with a E3 ligase complex. Molecular docking and modelling, overview. Binding structure of AMP-PNP with PdxK; Plasmodium falciparum [Gao 2019]
- analysis of the binding structures of substrates and products from PdxK-ligand crystal structures, overview; Leishmania donovani [Are 2020]
- comparison of the structure of apo StPLK with its ligand-bound forms; Salmonella enterica subsp. enterica serovar Typhimurium [Deka 2019]
- experimental resurrection of the last common ancestor of the hydroxymethyl pyrimidine kinase group based on comparison of hydroxymethyl pyrimidine and pyridoxal kinases. Probably the last common ancestor was not able to use pyridoxal under physiological conditions. The pyridoxal kinase activity present in the current bifunctional enzymes must have appeared in a convergent event independently of the pyridoxal kinase activity of pdxY and pdxK genes. Substrate pyridoxal is 8-times less preferred than the phosphorylation of hydroxymethyl pyrimidine by the last ancestor; Escherichia coli [Castro-Fernandez 2014]
- in silico analysis of the human and parasite PdxK structure revealing significant differences in the active site region, LdPdxK homology modeling using pyridoxal kinase from Trypanosoma brucei (PDB ID 3ZS7) as a template, molecular dynamics and molecular docking, overview; Leishmania donovani [Kumar 2018]
- evolution (PdxK belongs to ribokinase enzyme family in which either cysteine or aspartate act as catalytic residue for its activity. The known catalytic mechanism of ribokinase family and for PdxK is the in line displacement mechanism in which hydroxyl group of the substrate is activated by a catalytic base (aspartate) of the enzyme, to make the nucleophilic attack on the gamma-phosphate group of ATP. The active site residues Leu43, Ser47, Ile52, Arg56, Asn87 and Thr227 present in LdPdxK are replaced with Phe43, Thr47, Try52, Val56, Arg86 and Val231 in mammalian PdxKs); Leishmania donovani [Are 2020]
- evolution (pyridoxine/pyridoxal kinase (PdxK) belongs to the ribokinase family and is involved in the vitamin B6 salvage pathway by phosphorylating pyridoxal (PL) into an active form. In the human malaria parasite, Plasmodium falciparum, PfPdxK functions to salvage vitamin B6 from both itself and its host); Plasmodium falciparum [Gao 2019]
- malfunction (in Drosophila, mutations in the dPdxk gene cause chromosome aberrations (CABs) and increased glucose content in larval hemolymph. The phenotype is rescued by the expression of wild-type human PDXK enzyme, although not by human PDXK mutants D87H, V128I, H246Q, and A243G); Drosophila melanogaster [Mascolo 2019]
- malfunction (root growth of a sos4 mutant is significantly decreased when grown on either 100 mM or 200 mM sucrose as compared to root growth on10 mM sucrose. The sos4 mutant plant accumulates phytoglycogen); Arabidopsis thaliana [Rueschhoff 2013]
- malfunction (the four PDXK human variants, D87H, V128I, H246Q, and A243Gf D87H, V128I, H246Q and A243G proteins show reduced catalytic activity and/or reduced affinity for PLP precursors. Although these variants are rare in population and carried in heterozygous condition, it is suggested that in certain metabolic contexts and diseases in which PLP levels are reduced, the presence of these PDXK variants might threaten genome integrity and increase cancer risk); Homo sapiens [Mascolo 2019]
- physiological function (biotransformation of pyridoxal to pyridoxal 5'-phosphate (PLP) by pyridoxal kinase (pdxY) supports cadaverine production in Escherichia coli. PLP is an essential cofactor of lysine decarboxylase and the major bottleneck in the cadaverine biosynthesis pathway); Escherichia coli [Kim 2017]
- physiological function (in eukaryotes, pyridoxal kinase (PDXK) acts in vitamin B6 salvage pathway to produce pyridoxal 5'-phosphate (PLP), the active form of the vitamin, which is implicated in numerous crucial metabolic reactions. PDXK converts PLP precursors such as pyridoxal (PL), pyridoxamine (PM) and pyridoxine (PN) taken from food into PLP, PMP and PNP, respectively. PNPO catalyzes the oxidation of PMP and PNP into PLP. PLP performs many functions by working as coenzyme for a wide number of enzymes which control amino acid, lipid and carbohydrate metabolism); Homo sapiens, Drosophila melanogaster [Mascolo 2019]
- physiological function (pyridoxal kinase (PdxK) is an important enzyme of the vitamin B6 salvage pathway which is required for phosphorylation of B6 vitamers); Leishmania donovani [Kumar 2018]
- physiological function (pyridoxal kinase is a key enzyme in the metabolism of vitamin B6); Bombyx mori [Huang 2011]
- physiological function (pyridoxine/pyridoxal kinase (PdxK) belongs to the ribokinase family and is involved in the vitamin B6 salvage pathway by phosphorylating pyridoxal (PL) into an active form. In the human malaria parasite, Plasmodium falciparum, PfPdxK functions to salvage vitamin B6 from both itself and its host); Plasmodium falciparum [Gao 2019]
- physiological function (the SOS4 pyridoxal kinase is required for maintenance of vitamin B6-mediated processes in chloroplasts. SOS4 is required for maintenance of phosphorylated B6 vitamer concentrations in chloroplasts); Arabidopsis thaliana [Rueschhoff 2013]
- physiological function (the enzyme is essential for growth of Trypanosoma brucei in vitro and for infectivity in mice); Trypanosoma brucei [Jones 2012]
- physiological function (the enzyme pyridoxal kinase (PdxK) catalyzes the conversion of pyridoxal to pyridoxal 5'-phosphate (PLP) using ATP as the cosubstrate. The product PLP plays a key role in several biological processes such as transamination, decarboxylation and deamination); Leishmania donovani [Are 2020]
- physiological function (vitamin B6 enters the cells after hydrolysis of the phosphorylated forms by the membrane-bound tissue non-specific alkaline phosphatase (TNSALP, EC 3.1.3.1). Once inside the cells, pyridoxal kinase (PL kinase, PDXK, EC 2.7.1.35) phosphorylates the hydroxymethyl group of PL, PN and PM to their respective 5'-phosphate forms); Homo sapiens [Ramos 2019]

Expression:
- expression patterns show that the gene is involved in abiotic stress and phytohormone regulation; Brassica napus [Yu 2008]

Localisation:
- chloroplast (splice variant SOS4.1 (but not SOS4.2) is localized in chloroplasts); Arabidopsis thaliana [Rueschhoff 2013]
- cytosol; Homo sapiens, Escherichia coli, Leishmania donovani [Ramos 2019, Kim 2017, Kumar 2018]
- soluble; Rattus norvegicus [McCormick 1961a]

Source tissue:
- amastigote; Leishmania donovani [Kumar 2018]
- brain; Meleagris gallopavo, Homo sapiens, Rattus norvegicus, Bos taurus, Ovis aries, Sus scrofa, Drosophila melanogaster [McCormick 1961a, McCormick 1961b, Hirakawa-Sakurai 1993, Arone 1989, Abercrombie 1980, Kwok 1986, Neary 1972, Kerry 1986b, Kwok 1979, Li 2002, Maras 1999, Cho 1997, Li 2004, Tang 2005, Kim 2005, Bach 2005, Mascolo 2019]
- erythrocyte; Homo sapiens [Kerry 1986a, Solomon 1976, Chern 1975a, Chern 1975b, Laine-Cessac 1997a, Laine-Cessac 1997b, Flanagan 2006]
- granule cell (dentate granule cell. Pyridoxal kinase immunoreactivity is not increased after induction of long-term potentiation and not involved in increase in the efficiency of high frequency stimulus-induced potentiation of populations spike amplitude when compared with saline-, or Tat-protein-treated animals); Rattus norvegicus [Kwak 2009a]
- HeLa cell; Homo sapiens [Mascolo 2019]
- Hep-G2 cell; Homo sapiens [Ramos 2019]
- hippocampal pyramidal layer (from CA1 region, strong immunoreactivity); Meriones unguiculatus [Hwang 2004]
- hippocampus; Rattus norvegicus [Kwak 2009b]
- hippocampus (regions CA1, CA2/3 and dentate gyrus, increased enzyme activity detected 12-24 h after ischemia); Meriones unguiculatus [Hwang 2004]
- kidney; Rattus norvegicus [McCormick 1961a]
- larva; Drosophila melanogaster [Mascolo 2019]
- leaf; Arabidopsis thaliana [Rueschhoff 2013]
- leukocyte; Homo sapiens [Solomon 1976]
- liver; Rattus norvegicus, Ovis aries, Sus scrofa [Takeuchi 1985, McCormick 1961a, McCormick 1961b, Gaeng 1973, Karawya 1981, Karawya 1982, Cheung 2003]
- lung; Homo sapiens [Kimura 2014]

References:
[Takeuchi 1985] Takeuchi, F.; Tsubouchi, R.; Shibata, Y. Effect of tryptophan metabolites on the activities of rat liver pyridoxal kinase and pyridoxamine 5-phosphate oxidase in vitro (1985), Biochem. J., 227, 537-544.
[McCormick 1961a] McCormick, D.B.; Gregory, M.E.; Snell, E.E. Pyridoxal phosphokinases. I. Assay, distribution, purification, and properties (1961), J. Biol. Chem., 236, 2076-2084.
[McCormick 1961b] McCormick, D.B.; Snell, E.E. Pyridoxal phosphokinase. II. Effects of inhibitors (1961), J. Biol. Chem., 236, 2085-2088.
[Hirakawa-Sakurai 1993] Hirakawa-Sakurai, T.; Ohkawa, K.; Matsuda, M. Purification and properties of pyridoxal kinase from bovine brain (1993), Mol. Cell. Biochem., 119, 203-207.
[Kerry 1986a] Kerry, J.A.; Kwok, F. Purification and characterization of pyridoxal kinase from human erythrocytes (1986), Prep. Biochem., 16, 199-216.
[Solomon 1976] Solomon, L.R.; Hillman, R.S. Pyridoxine kinase activity in human erythrocytes and leukocytes: assay and properties (1976), Biochem. Med., 16, 223-233.
[Chern 1975a] Chern, C.J.; Beutler, E. Purification and characterization of human erythrocyte pyridoxine kinase (1975), Clin. Chim. Acta, 61, 353-365.
[Gaeng 1973] Gaeng, V.; von Collins, E.N. Inhibition of pyridoxal kinase from rat liver in vitro by aromatic and aliphatic amines (1973), Int. J. Vitam. Nutr. Res., 43, 318-323.
[Arone 1989] Arone, A.; Rogers, P.; Scholz, G.; Kwok, F. Crystallization and preliminary X-ray studies of pyridoxal kinase from sheep brain (1989), J. Biol. Chem., 264, 4322-4323.
[Abercrombie 1980] Abercrombie, D.M.; Martin, D.L. Inhibition of pyridoxal kinase by the pyridoxal-gamma-aminobutyrate imine (1980), J. Biol. Chem., 255, 79-84.
[Karawya 1981] Karawya, E.; Mostafa, M.H.; Osman, N. The kinetic mechanism of inhibition of liver pyridoxal kinase with tryptophan metabolites (1981), Biochim. Biophys. Acta, 657, 153-158.
[Kwok 1986] Kwok, F.; Kerry, J.A.; Churchich, J.E. Sheep brain pyridoxal kinase: fluorescence spectroscopy of the dimeric enzyme (1986), Biochim. Biophys. Acta, 874, 167-173.
[Neary 1972] Neary, J.T.; Meneely, R.L.; Grever, M.R.; Diven, W.F. The interactions between biogenic amines and pyridoxal, pyridoxal phosphate, and pyridoxal kinase (1972), Arch. Biochem. Biophys., 151, 42-47.
[Chern 1975b] Chern, C.J.; Beutler, E. Assay for human erythrocyte pyridoxine kinase (1975), Anal. Biochem., 67, 97-109.
[Kerry 1986b] Kerry, J.A.; Rohde, M.; Kwok, F. Brain pyridoxal kinase. Purification and characterization (1986), Eur. J. Biochem., 158, 581-585.
[Kwok 1979] Kwok, F.; Churchich, J.E. Brain pyridoxal kinase. Purification, substrate specificities, and sensitized photodestruction of an essential histidine (1979), J. Biol. Chem., 254, 6489-6495.
[Karawya 1982] Karawya, E.; Fonda, M.L. Physical and kinetic properties of sheep liver pyridoxine kinase (1982), Arch. Biochem. Biophys., 216, 170-177.
[Li 2002] Li, M.H.; Kwok, F.; An, X.M.; Chang, W.R.; Lau, C.K.; Zhang, J.P.; Liu, S.Q.; Leung, Y.C.; Jiang, T.; Liang, D.C. Crystallization and preliminary crystallographic studies of pyridoxal kinase from sheep brain (2002), Acta Crystallogr. Sect. D, 58, 1479-1481.
[Maras 1999] Maras, B.; Valiante, S.; Orru, S.; Simmaco, M.; Barra, D.; Churchich, J.E. Structure of pyridoxal kinase from sheep brain and role of the tryptophanyl residues (1999), J. Protein Chem., 18, 259-268.
[Laine-Cessac 1997a] Laine-Cessac, P.; Cailleux, A.; Allain, P. Mechanisms of the inhibition of human erythrocyte pyridoxal kinase by drugs (1997), Biochem. Pharmacol., 54, 863-870.
[Lee 2000] Lee, H.S.; Moon, B.J.; Choi, S.Y.; Kwon, O.S. Human pyridoxal kinase: overexpression and properties of the recombinant enzyme (2000), Mol. Cells, 10, 452-459.
[Scott 1997] Scott, T.C.; Phillips, M.A. Characterization of Trypanosoma brucei pyridoxal kinase: purification, gene isolation and expression in Escherichia coli (1997), Mol. Biochem. Parasitol., 88, 1-11.
[Cho 1997] Cho, J.J.; Kim, S.K.; Kim, Y.T. Catalytic and structural properties of pyridoxal kinase (1997), J. Biochem. Mol. Biol., 30, 125-131.
[Laine-Cessac 1997b] Laine-Cessac, P.; Allain, P. Kinetic studies of the effects of K+, Na+, and Li+ on the catalytic activity of human erythrocyte pyridoxal kinase (1997), Enzyme Protein, 49, 291-304.
[Fong 2002] Fong, C.C.; Lai, W.P.; Leung, Y.C.; Lo, S.C.; Wong, M.S.; Yang, M. Study of substrate-enzyme interaction between immobilized pyridoxamine and recombinant porcine pyridoxal kinase using surface plasmon resonance biosensor (2002), Biochim. Biophys. Acta, 1596, 95-107.
[Park 2004] Park, J.H.; Burns, K.; Kinsland, C.; Begley, T.P. Characterization of two kinases involved in thiamine pyrophosphate and pyridoxal phosphate biosynthesis in Bacillus subtilis: 4-amino-5-hydroxymethyl-2methylpyrimidine kinase and pyridoxal kinase (2004), J. Bacteriol., 186, 1571-1573.
[Cheung 2003] Cheung, P.Y.; Fong, C.C.; Ng, K.T.; Lam, W.C.; Leung, Y.C.; Tsang, C.W.; Yang, M.; Wong, M.S. Interaction between pyridoxal kinase and pyridoxal-5-phosphate-dependent enzymes (2003), J. Biochem., 134, 731-738.
[Li 2004] Li, M.H.; Kwok, F.; Chang, W.R.; Liu, S.Q.; Lo, S.C.; Zhang, J.P.; Jiang, T.; Liang, D.C. Conformational changes in the reaction of pyridoxal kinase (2004), J. Biol. Chem., 279, 17459-17465.
[Tang 2005] Tang, L.; Li, M.H.; Cao, P.; Wang, F.; Chang, W.R.; Bach, S.; Reinhardt, J.; Ferandin, Y.; Galons, H.; Wan, Y.; Gray, N.; Meijer, L.; Jiang, T.; Liang, D.C. Crystal structure of pyridoxal kinase in complex with roscovitine and derivatives (2005), J. Biol. Chem., 280, 31220-31229.
[Wrenger 2005] Wrenger, C.; Eschbach, M.L.; Muller, I.B.; Warnecke, D.; Walter, R.D. Analysis of the vitamin B6 biosynthesis pathway in the human malaria parasite Plasmodium falciparum (2005), J. Biol. Chem., 280, 5242-5248.
[Hwang 2004] Hwang, I.K.; Yoo, K.Y.; Kim, D.S.; Eum, W.S.; Park, J.K.; Park, J.; Kwon, O.S.; Kang, T.C.; Choi, S.Y.; Won, M.H. Changes of pyridoxal kinase expression and activity in the gerbil hippocampus following transient forebrain ischemia (2004), Neuroscience, 128, 511-518.
[di Salvo 2004] di Salvo, M.L.; Hunt, S.; Schirch, V. Expression, purification, and kinetic constants for human and Escherichia coli pyridoxal kinases (2004), Protein Expr. Purif., 36, 300-306.
[Kim 2005] Kim, D.W.; Kim, C.K.; Choi, S.H.; Choi, H.S.; Kim, S.Y.; An, J.J.; Lee, S.R.; Lee, S.H.; Kwon, O.S.; Kang, T.C.; Won, M.H.; Cho, Y.J.; Cho, S.W.; Kang, J.H.; Kim, T.Y.; Lee, K.S.; Park, J.; Eum, W.S.; Choi, S.Y. Tat-mediated protein transduction of human brain pyridoxal kinase into PC12 cells (2005), Biochimie, 87, 481-487.
[Kaestner 2007] Kaestner, U.; Hallmen, C.; Wiese, M.; Leistner, E.; Drewke, C. The human pyridoxal kinase, a plausible target for ginkgotoxin from Ginkgo biloba (2007), FEBS J., 274, 1036-1045.
[Flanagan 2006] Flanagan, J.M.; Beutler, E. The genetic basis of human erythrocyte pyridoxal kinase activity variation (2006), Haematologica, 91, 801-804.
[Bach 2005] Bach, S.; Knockaert, M.; Reinhardt, J.; Lozach, O.; Schmitt, S.; Baratte, B.; Koken, M.; Coburn, S.P.; Tang, L.; Jiang, T.; Liang, D.C.; Galons, H.; Dierick, J.F.; Pinna, L.A.; Meggio, F.; Totzke, F.; Schaechtele, C.; Lerman, A.S.; Carnero, A.; Wan, Y.; Gray, N.; Meijer, L. Roscovitine targets, protein kinases and pyridoxal kinase (2005), J. Biol. Chem., 280, 31208-31219.
[Musayev 2007] Musayev, F.N.; Di Salvo, M.L.; Ko, T.P.; Gandhi, A.K.; Goswami, A.; Schirch, V.; Safo, M.K. Crystal Structure of human pyridoxal kinase: Structural basis of M+ and M2+ activation (2007), Protein Sci., 16, 2184-2194.
[Kwak 2009a] Kwak, S.E.; Kim, J.E.; Kim, D.W.; Kwon, O.S.; Choi, S.Y.; Kang, T.C. Pyridoxine 5-phosphate oxidase, not pyridoxal kinase, involves in long-term potentiation induction in the rat dentate gyrus (2009), Hippocampus, 19, 45-56.
[Yu 2008] Yu, S.; Luo, L. Expression analysis of a novel pyridoxal kinase messenger RNA splice variant, PKL, in oil rape suffering abiotic stress and phytohormones (2008), Acta Biochim. Biophys. Sin. (Shanghai), 40, 1005-1014.
[Gandhi 2009] Gandhi, A.K.; Ghatge, M.S.; Musayev, F.N.; Sease, A.; Aboagye, S.O.; di Salvo, M.L.; Schirch, V.; Safo, M.K. Kinetic and structural studies of the role of the active site residue Asp235 of human pyridoxal kinase (2009), Biochem. Biophys. Res. Commun., 381, 12-15.
[Kwak 2009b] Kwak, S.E.; Kim, J.E.; Kim, D.W.; Kwon, O.S.; Choi, S.Y.; Kang, T.C. Enhanced pyridoxal 5-phosphate synthetic enzyme immunoreactivities do not contribute to GABAergic inhibition in the rat hippocampus following pilocarpine-induced status epilepticus (2009), Neuroscience, 159, 1108-1118.
[Mueller 2009] Mueller, I.B.; Wu, F.; Bergmann, B.; Knoeckel, J.; Walter, R.D.; Gehring, H.; Wrenger, C. Poisoning pyridoxal 5-phosphate-dependent enzymes: a new strategy to target the malaria parasite Plasmodium falciparum (2009), PLoS ONE, 4, e4406.
[Huang 2011] Huang, S.; Ma, W.; Zhang, P.; Zhang, J.; Xie, Y.; Huang, L. Recombinant expression, purification and characterization of Bombyx mori (Lepidoptera: Bombycidae) pyridoxal kinase (2011), Eur. J. Entomol., 108, 25-34.
[Jones 2012] Jones, D.C.; Alphey, M.S.; Wyllie, S.; Fairlamb, A.H. Chemical, genetic and structural assessment of pyridoxal kinase as a drug target in the African trypanosome (2012), Mol. Microbiol., 86, 51-64.
[Rueschhoff 2013] Rueschhoff, E.E.; Gillikin, J.W.; Sederoff, H.W.; Daub, M.E. The SOS4 pyridoxal kinase is required for maintenance of vitamin B6-mediated processes in chloroplasts (2013), Plant Physiol. Biochem., 63, 281-291.
[Kim 2016] Kim, M.I.; Hong, M. Crystal structure and catalytic mechanism of pyridoxal kinase from Pseudomonas aeruginosa (2016), Biochem. Biophys. Res. Commun., 478, 300-306.
[Navarro 2013] Navarro, F.; Ramirez-Sarmiento, C.A.; Guixe, V. Catalytic and regulatory roles of species involved in metal-nucleotide equilibriums in human pyridoxal kinase (2013), Biometals, 26, 805-812.
[Castro-Fernandez 2014] Castro-Fernandez, V.; Bravo-Moraga, F.; Ramirez-Sarmiento, C.A.; Guixe, V. Emergence of pyridoxal phosphorylation through a promiscuous ancestor during the evolution of hydroxymethyl pyrimidine kinases (2014), FEBS Lett., 588, 3068-3073.
[Kimura 2014] Kimura, T.; Shirakawa, R.; Yaoita, N.; Hayashi, T.; Nagano, K.; Horiuchi, H. The antimalarial drugs chloroquine and primaquine inhibit pyridoxal kinase, an essential enzyme for vitamin B6 production (2014), FEBS Lett., 588, 3673-3676.
[Nodwell 2014] Nodwell, M.B.; Koch, M.F.; Alte, F.; Schneider, S.; Sieber, S.A. A subfamily of bacterial ribokinases utilizes a hemithioacetal for pyridoxal phosphate salvage (2014), J. Am. Chem. Soc., 136, 4992-4999.
[Ramos 2019] Ramos, R.J.; Albersen, M.; Vringer, E.; Bosma, M.; Zwakenberg, S.; Zwartkruis, F.; Jans, J.J.M.; Verhoeven-Duif, N.M. Discovery of pyridoxal reductase activity as part of human vitamin B6 metabolism (2019), Biochim. Biophys. Acta, 1863, 1088-1097 .
[Gao 2019] Gao, K.; Wang, W.; Kronenberger, T.; Wrenger, C.; Groves, M. The crystal structure of the Plasmodium falciparum PdxK provides an experimental model for pro-drug activation (2019), Crystals, 9, 534 .
[Kim 2017] Kim, J.H.; Kim, J.; Kim, H.J.; Sathiyanarayanan, G.; Bhatia, S.K.; Song, H.S.; Choi, Y.K.; Kim, Y.G.; Park, K.; Yang, Y.H. Biotransformation of pyridoxal 5-phosphate from pyridoxal by pyridoxal kinase (pdxY) to support cadaverine production in Escherichia coli (2017), Enzyme Microb. Technol., 104, 9-15 .
[Deka 2019] Deka, G.; Kalyani, J.N.; Jahangir, F.B.; Sabharwal, P.; Savithri, H.S.; Murthy, M.R.N. Structural and functional studies on Salmonella typhimurium pyridoxal kinase the first structural evidence for the formation of Schiff base with the substrate (2019), FEBS J., 286, 3684-3700 .
[Kumar 2018] Kumar, V.; Sharma, M.; Rakesh, B.R.; Malik, C.K.; Neelagiri, S.; Neerupudi, K.B.; Garg, P.; Singh, S. Pyridoxal kinase a vitamin B6 salvage pathway enzyme from Leishmania donovani (2018), Int. J. Biol. Macromol., 119, 320-334 .
[Are 2020] Are, S.; Gatreddi, S.; Jakkula, P.; Qureshi, I.A. Structural attributes and substrate specificity of pyridoxal kinase from Leishmania donovani (2020), Int. J. Biol. Macromol., 152, 812-827 .
[Mascolo 2019] Mascolo, E.; Barile, A.; Mecarelli, L.S.; Amoroso, N.; Merigliano, C.; Massimi, A.; Saggio, I.; Hansen, T.; Tramonti, A.; Di Salvo, M.L.; Barbetti, F.; Contestabile, R.; Verni, F. The expression of four pyridoxal kinase (PDXK) human variants in Drosophila impacts on genome integrity (2019), Sci. Rep., 9, 14188 .